Relations of Homo sapiens TSR3 in Comparative Toxicogenomics Database, through Pathway Commons

TSR3 is affected by Copper [PMID 20971185]; FR900359 [PMID 37730182]; Selenium [PMID 19244175]; Vitamin E [PMID 19244175]; acrylamide [PMID 32763439]; all-trans-retinoic acid [PMID 33167477]; atrazine [PMID 22378314]; cisplatin [PMID 27392435]; copper(II) sulfate [PMID 19549813]; doxorubicin [PMID 29803840]; glycidyl methacrylate [PMID 36641056]; ribonucleotide; sodium arsenite [PMID 30528433]; sunitinib [PMID 31533062]; valproic acid [PMID 29154799].